Magnesium Hydroxide
Rattus norvegicus, Comparative Toxicogenomics Database, MeSH D008276

Effects on cell and tissue processes:
- Magnesium Hydroxide results in increased reactive oxygen species biosynthetic process, in Central Nervous System, Cell Line, Tumor (PMID 24395120)
